Compound: Sauroxine
KEGG compound C09895

Properties:
  Formula: C17H26N2O
  Exact mass: 274.2045
  Mol weight: 274.40

Cross-references:
  CAS: 3279-74-1
  PubChem: 12081
  ChEBI: 9043
  KNApSAcK: C00001955
  J-GLOBAL: J37.162I
